Caption: Skp2 and Skp2B in normal and cancer cells. (A) In normal cells, the Rb and p53 pathway prevents abnormal cell growth. The actions of p27, p300 and prohibitin assist Rb and p53 in their tumor suppressor functions. (B) In cancer cells, where the Skp2 and Skp2B locus are amplified, the functions of p27, p300 and prohibitin are lost and as a result, the Rb and p53 pathways are disrupted allowing cell growth.
Paper: Skp2 and Skp2B team up against Rb and p53. Doris Germain. Cell Div. 2011;6:1-1. PMC3035582, F2
Pathway figure: Skp2 and Skp2B in normal and cancer cells
